Leukotriene B4
Organism: Homo sapiens

Receptors in cell-cell communication lists:
1. LTB4R (Leukotriene B4 receptor 1): listed by MEBOCOST, MetaLinksDB; metabolite receptor; metabolite activation; metabolite binding; score 998
2. LTB4R2 (Leukotriene B4 receptor 2): listed by MEBOCOST, MetaLinksDB; metabolite receptor; metabolite activation; metabolite binding; score 983
3. GPR17 (Uracil nucleotide/cysteinyl leukotriene receptor): listed by MetaLinksDB; metabolite activation
4. PPARA (Peroxisome proliferator-activated receptor alpha): listed by MEBOCOST; metabolite nuclear receptor; PMID 20615454